The Conotoxin T (Conotoxin T) Family (TC 8.B.4)

Transporter Classification Database family. Class 8: Accessory Factors Involved in Transport; subclass 8.B: Ribosomally synthesized protein/peptide toxins/agonists that target channels and carriers. Superfamily: T Huwentoxin Superfamily.

Numerous natural toxins have evolved to target sodium channels, either by blocking current through the pore or by modifying channel gating. Among the well studied toxins, the peptide conotoxins from cone snail venoms show a remarkable ability to discriminate among closely related forms of sodium channel, as well as exhibiting a variety of modes of action. The molecular basis of action of different Na channel targeted conotoxins have been reported, and their potential as models for the future design of more specifically targeted drugs have been explored (French and Terlau, 2004). One disulfide-rich conotoxin, MrIA, a 13-residue member of the -conotoxin family, inhibits the human norepinephrine transporter (NET) and has potential applications in the treatment of pain. Lovelace et al. (2006) showed that the -hairpin structure of native MrIA is retained in a synthetic cyclic version, and is biological activity towards NET. The cyclic version has increased resistance to trypsin digestion relative to the native peptide. The increase in enzymatic stability against trypsin may be useful in improving the therapeutic potential of MrIA. The structure of cyclic MrIA (2J15_A) represents a new topology among a growing number of circular disulfide-rich peptides.